Drug: Decernotinib (USAN/INN)
KEGG drug D10585
Also called: Adelatinib

[Properties]
  Formula: C18H19F3N6O
  Exact mass: 392.1572
  Mol weight: 392.38

[Efficacy]
  Immunomodulator, Janus kinase (JAK) 3 inhibitor

[Targets]
  JAK3

[Interactions]
  DDI search

[Class]
  Anti-inflammatory
  DG01985  Disease modifying anti-rheumatic drug (DMARD)
  DG02020  JAK inhibitor

[Classification]
  Drug groups > Anti-inflammatory > DG01985  Disease modifying anti-rheumatic drug (DMARD) > DG02020  JAK inhibitor
  Target-based classification of drugs > Protein kinases > Non-receptor tyrosine kinases > JAK family > JAK3

[Cross-references]
  CAS: 944842-54-0
  PubChem: 254741547
  PDB-CCD: VJK[PDBj]
